PI3K/AKT/mTOR, JAK/STAT3 and Rho pathway in optic nerve axon regeneration
The role of RGC degeneration in the pathogenesis of glaucoma. Zhibo Si, et al. Int J Biol Sci. 2025;21(1). PMC11667808, F5

Schematic diagram of the PI3K/AKT/mTOR, JAK/STAT3 and Rho pathway in optic nerve axon regeneration. In the STAT/JAK signaling pathway, the application of the neurotrophic factor CNTF or the removal of SOCS3, a STAT inhibitor, can activate the pathway, thereby promoting axon regeneration. Within the mTOR signaling pathway, PTEN, TSC1, and AKT act as negative regulators; the knockout of these genes can mitigate inhibitory effects and promote axonal regeneration. In contrast, the activation of myelin-associated inhibitors and their corresponding receptors initiates the Rho/ROCK pathway, resulting in the phosphorylation of multiple substrates and ultimately impeding axonal growth

Candidate Homo sapiens genes, from OCR of the figure and alias matching: SOCS3, STAT3, PTEN, LINGO1, TSC1, TSC2, RHO, MTOR, EIF4E
